Text mining of the figure suggests these Homo sapiens genes: HMGB1, CXCL12, TLR4, CXCR4, STAT3
Text mining of the figure suggests these Mus musculus genes: Hmgb1, Cxcl12, Tlr4, Cxcr4, Stat3

Caption: HMGB1 signal by binding to TLR4, CXCR4, and RAGE to moderate BV2 cells, RGC cells, retinal endothelial cells, and retinal microvascular endothelial cells function in PDR. In these cells, HMGB1 binds TLR4 and activates ERK1/2-P38-NF-κB signal pathway. HMGB1 also binds RAGE and upregulated the expression of NF-κB. In human retinal microvascular endothelial cells, HMGB1 binds CXCR4 to activate NF-κB/STAT-3 signal pathway. These three signaling has been implicated in cell inflammatory, oxidative stress, and angiogenesis.
Paper: HMBG1 as a Driver of Inflammatory and Immune Processes in the Pathogenesis of Ocular Diseases. Yi Liu, et al. J Ophthalmol. 2018;2018:5195290. PMC6220384, F1
Pathway figure: HMBG1 and inflammatory and immune processes
